Reaction: acryloyl-CoA + 2 H2O = H(+) + CoA + 3-hydroxypropanoate
Mass and charge balanced.
Compounds:
- acryloyl-CoA (MNXM1364005; chebi:57367), C24H34N7O17P3S, charge -4, SMILES C=CC(=O)SCCNC(=O)CCNC(=O)[C@H](O)C(C)(C)COP(=O)([O-])OP(=O)([O-])OC[C@H]1O[C@@H](N2C=NC3=C2N=CN=C3N)[C@H](O)[C@@H]1OP(=O)([O-])[O-]
- H2O (WATER; mnx:WATER), H2O, charge 0, SMILES [H]O[H]
- H(+) (MNXM1; mnx:PROTON), H, charge 1, SMILES [H+]
- CoA (MNXM727276; chebi:57287), C21H32N7O16P3S, charge -4, SMILES CC(C)(COP(=O)([O-])OP(=O)([O-])OC[C@H]1O[C@@H](N2C=NC3=C2N=CN=C3N)[C@H](O)[C@@H]1OP(=O)([O-])[O-])[C@@H](O)C(=O)NCCC(=O)NCCS
- 3-hydroxypropanoate (MNXM872; chebi:16510), C3H5O3, charge -1, SMILES O=C([O-])CCO

The same reaction in each source database:
- ModelSEED: 2 H2O + Acrylyl-CoA = CoA + H+ + Hydracrylic acid

Names: RXN-10986.c

Source identifiers: ModelSEED rxn21286
MetaNetX MNXR116626
